Ortholog: Golgi apparatus membrane protein TVP38
KEGG ortholog K26753
Symbol: TVP38

[Functional classification]
  KEGG Orthology (KO) > Brite Hierarchies > Protein families: genetic information processing > Membrane trafficking
  Membrane trafficking > Endosome - Golgi transport > Others > Others

[Genes in model organisms]
  Saccharomyces cerevisiae (budding yeast): TVP38
  Schizosaccharomyces pombe (fission yeast): SPOM_SPBC1711.09C

[Cross-references]
  COG: COG0398
  TC: 9.B.27.5.2

[References]
  Inadome H et al. Tvp38, Tvp23, Tvp18 and Tvp15: novel membrane proteins in the Tlg2-containing Golgi/endosome compartments of Saccharomyces cerevisiae. Exp Cell Res 313:688-97 (2007) PMID:17178117
